Category: checkpoint tnf
Organism: Homo sapiens
Source: ICELLNET, functional category of intercellular communication
Parent category: ligand

Members (6):
1. CD160, CD40LG, CD70, TNFSF18, TNFSF4, TNFSF9